Inhibition of rotenone-induced oxidative stress in microglia by NBP
Dl-butylphthalide inhibits rotenone-induced oxidative stress in microglia via regulation of the Keap1/Nrf2/HO-1 signaling pathway. Rixin Luo, et al. Exp Ther Med. 2021 Jun;21(6):597. PMC8056112, F5

Mechanism of inhibition of rotenone-induced oxidative stress in microglia by NBP. Treatment with NBP decreased the level of ROS and protected mitochondrial function of BV2 cells, which may be through activating Keap1/Nrf2/HO-1 signaling pathway. NBP, dl-butylphthalide; ROS, reactive oxygen species; Keap1, Kelch-like ECH-associated protein 1; Nrf2, nuclear respiratory factor-2; HO-1, heme oxygenase-1; rot, rotenone; ROS, reactive oxygen species; ARE, antioxidant response element.

Candidate Homo sapiens genes, from OCR of the figure and alias matching: KEAP1, HMOX1
